Multiple modes of inhibiting HER3 pathway activation
Molecular Pathways: HER3 targeted therapy. Kinisha Gala, et al. Clin Cancer Res. ;20(6):1410-1416. PMC3977203, F2

Multiple modes of inhibiting HER3 pathway activation. Inhibitors are depicted in red. A. Targeted therapy against HER2 prevents HER2-dependent activation of HER3. Pertuzumab, a HER2 monoclonal antibody, binds domain II of the HER2 ECD and prevents ligand-dependent dimerization between HER2 and HER3. Trastuzumab binds domain IV of the HER2 ECD and prevents ligand-independent dimerization between HER2 and HER3 in the context of HER2-amplified breast cancer. HER2 tyrosine kinase inhibitors, including lapatinib, afatinib and neratinib, bind the tyrosine kinase domain (TKD), compete with ATP-binding and prevent phosphorylation (P) of the HER3 C-terminal tail. B. The monoclonal HER3 antibody, MM-121 prevents ligand binding while LJM716 specifically binds an epitope created by ECD domains II and IV in the HER3 closed conformation. U3-1287 is another HER3 monoclonal antibody that binds the extracellular domain. C. HSP90, a chaperone protein, inhibits the proteosome-mediated degradation of phosphorylated HER2 and HER3. Inhibitors of HSP90, therefore, promote RTK degradation.

Text mining of the figure suggests these Homo sapiens genes: HSP90B1, ERBB3, ERBB2, TRAP1, AKT2, HSP90AB1, AKT1, AKT3
